Candidate Homo sapiens genes, from OCR of the figure and alias matching: CCL17, ATF6, CCR4, CCL22, TAM

Caption: CCL17 and CCL22 which were secreted by TAMs activated the PI3K/AKT pathway in tumor cells via CCR4. Specifically, AKT phosphorylation inactivated IP3R, and induced calcium aggregation in the ER, which further activated ATF6 and increased GRP78 expression. Excessive GRP78 bond with MRP1 and pulled it on cytomembrane, therefore, the membrane translocation of MRP1 was the direct cause of TAMs-CM-induced 5-FU efflux and resistance.
Paper: Tumor-associated macrophages confer colorectal cancer 5-fluorouracil resistance by promoting MRP1 membrane translocation via an intercellular CXCL17/CXCL22–CCR4–ATF6–GRP78 axis. Lichao Zhang, et al. Cell Death Dis. 2023 Sep;14(9):582. PMC10474093, F9
Pathway figure: Working model
